Pathway figure: Curbing the nuclear activities of Beta-catenin
Paper: Curbing the nuclear activities of β-catenin. Andreas Hecht, et al. EMBO Rep. 2000 Jul 17;1(1):24-28. PMC1083688, F2
Possible Homo sapiens genes, matched automatically to the figure's text: WG, NLK, CAT, POP1, POLI, TBP

Caption: Fig. 2. Various mechanisms to restrict the nuclear activities of β-catenin–TCF complexes in different species (A–C) and to generate promoter-specific transcriptional responses (D–F). TIP49 (TIP), TBP and p300 may support β-catenin during promoter activation by facilitating changes in chromatin structure and by providing contacts with the basal transcription machinery (pol II). Question marks indicate that the particular signaling pathway leading to the activation or expression of a factor is not known. Whether Tsh can bind directly to specific promoter elements is unclear. Genes that do not receive an appropriate co-stimulatory signal remain transcriptionally silent (hatched box in F: inactive promoter element). See text for details.
